Relations of Homo sapiens MTSS2 in Comparative Toxicogenomics Database, through Pathway Commons
Pathway Commons computed the links between genes from records about chemicals. Many just mean that two genes share a chemical or a treatment in the cited papers.

MTSS2 has its expression controlled by INS [PMID 28628672]; NOG [PMID 27188386]; TGFB1 [PMID 30165855].
MTSS2 is affected by 17beta-estradiol [PMID 19484750, 23019147, 30165855]; 2,3,7,8-tetrachlorodibenzodioxine [PMID 22298810, 22574217, 24680724, 27913140, 33387578]; 3-isobutyl-1-methyl-7H-xanthine [PMID 28628672]; 4,4'-sulfonyldiphenol [PMID 28628672]; Delta(9)-tetrahydrocannabinol [PMID 29691375]; FR900359 [PMID 37730182]; N-methyl-4-phenylpyridinium [PMID 24810058]; acrolein [PMID 32699268, 32845096]; all-trans-retinoic acid [PMID 33167477]; alpha-pinene [PMID 32699268]; ampicillin [PMID 21632981]; aristolochic acid A [PMID 33212167]; benzo[a]pyrene [PMID 32234424]; bisphenol A [PMID 25181051, 30903817]; butanal [PMID 26079696]; cadmium atom [PMID 24376830, 35301059]; caffeine [PMID 35688186]; coumarin [PMID 35688186]; cyclosporin A [PMID 25562108]; dexamethasone [PMID 28628672]; dicrotophos [PMID 28302478]; dorsomorphin [PMID 27188386]; doxorubicin [PMID 29803840]; ethylparaben [PMID 37690743]; indometacin [PMID 28628672].
MTSS2 is affected by ozone [PMID 32699268, 32845096]; paracetamol [PMID 29067470, 33387578]; perfluorooctane-1-sulfonic acid [PMID 32588087]; rotenone [PMID 29955902]; sunitinib [PMID 31533062]; valproic acid [PMID 25979313, 26272509, 27188386, 29154799]; volatile organic compound [PMID 32699268].